EC 5.6.2.2, DNA topoisomerase (ATP-hydrolysing) (SABIO-RK enzyme)

Reactions measured:
- ATP + negatively supercoiled circular DNA <-> ADP + Phosphate + relaxed circular DNA
- dATP + negatively supercoiled circular DNA <-> Phosphate + dADP + relaxed circular DNA
- ATP + positively supercoiled linear DNA <-> ADP + Phosphate + relaxed linear DNA